Ligand: S100a9
Organism: Mus musculus
Protein name: Protein S100-A9

Receptors in cell-cell communication lists:
Tlr4 (Toll-like receptor 4): listed by Cain 2020, CellTalkDB, ConnectomeDB2025, LIANA mouse consensus, OmniPath ligrecextra; stimulation; PMID 28498464, 17767165, 28137827
Ager (Advanced glycation end product-specific receptor): listed by CellTalkDB, ConnectomeDB2025, LIANA mouse consensus; PMID 28498464, 28504650
Cd36 (Platelet glycoprotein 4): listed by ConnectomeDB2025, LIANA mouse consensus; inferred from the human pair; PMID 11141076
Cd68 (Macrosialin): listed by ConnectomeDB2025, LIANA mouse consensus; inferred from the human pair; PMID 27312849
Alcam (CD166 antigen): listed by ConnectomeDB2025; inferred from the human pair; PMID 27151304
Bsg (Basigin): listed by ConnectomeDB2025; inferred from the human pair; PMID 27388991
Cd14 (Monocyte differentiation antigen CD14): listed by ConnectomeDB2025; inferred from the human pair; PMID 27228163
Cd69 (Early activation antigen CD69): listed by ConnectomeDB2025; inferred from the human pair; PMID 26296369
Itgb2 (Integrin beta-2): listed by LIANA mouse consensus
Mcam (Cell surface glycoprotein MUC18): listed by ConnectomeDB2025; inferred from the human pair; PMID 27151304